IRF6 (Homo sapiens): relations recorded in Comparative Toxicogenomics Database
This database curates links between chemicals and genes. Its gene-to-gene pairs are inferred by rule, often only because both genes are linked to the same chemical, so the cited papers may not show a direct effect.

IRF6 has its expression controlled by NOG [PMID 27188386]; PPARA [PMID 19710929].
IRF6 is affected by 17beta-estradiol [PMID 14664709, 19484750, 20106945]; 3-Nitrobenzanthrone [PMID 34036453]; Enterolactone [PMID 19167446]; Lactic Acid [PMID 30851411]; Resveratrol [PMID 19167446]; all-trans-retinoic acid [PMID 23724009]; arsenite(3-) [PMID 32076005]; benzo[a]pyrene [PMID 27901495, 32234424]; bis(2-chloroethyl) sulfide [PMID 25102026]; bis(2-ethylhexyl) phthalate [PMID 19850644, 31163220]; butan-1-ol [PMID 29432896]; cadmium atom [PMID 29741670]; calcitriol [PMID 26485663]; coumestrol [PMID 19167446]; cyclosporin A [PMID 20106945]; dorsomorphin [PMID 27188386]; doxorubicin [PMID 29803840]; geraniol [PMID 27683099]; panobinostat [PMID 26272509, 27188386]; paracetamol [PMID 26690555, 29067470]; perfluorononanoic acid [PMID 32588087]; phenylmercury acetate [PMID 26272509, 27188386]; pirinixic acid [PMID 19710929]; progesterone [PMID 20864642, 23018184]; silicon dioxide [PMID 23806026].
IRF6 is affected by tebuconazole [PMID 30458266]; trichostatin A [PMID 24935251, 26272509, 27188386]; valproic acid [PMID 21427059, 23179753, 24383497, 26272509, 27188386, 28001369 and 1 more].